Reaction: dTDP-3-amino-3,6-dideoxy-alpha-D-glucopyranose:2-oxoglutarate aminotransferase
KEGG reaction R06423

Equation
dTDP-3-oxo-6-deoxy-D-glucose + L-Glutamate <=> dTDP-3-amino-3,6-dideoxy-D-glucose + 2-Oxoglutarate

Compounds
* L-Glutamate (C00025, C5H9NO4)
* 2-Oxoglutarate (C00026, C5H6O5)
* dTDP-3-oxo-6-deoxy-D-glucose (C11908, C16H24N2O15P2)
* dTDP-3-amino-3,6-dideoxy-D-glucose (C11925, C16H27N3O14P2)

Substrate-product pairs
* L-Glutamate / 2-Oxoglutarate (RC00006)
* dTDP-3-oxo-6-deoxy-D-glucose / dTDP-3-amino-3,6-dideoxy-D-glucose (RC00781)

Pathways
* Polyketide sugar unit biosynthesis (map00523)
* Biosynthesis of various nucleotide sugars (map00541)
* Metabolic pathways (map01100)
* Biosynthesis of secondary metabolites (map01110)
* Biosynthesis of nucleotide sugars (map01250)

Modules
* dTDP-D-mycaminose biosynthesis (M00796)
* dTDP-Qui3NAc biosynthesis, Glc-1P => dTDP-Qui3NAc (M01024)

Enzymes
* dTDP-3-amino-3,6-dideoxy-alpha-D-glucopyranose transaminase (EC 2.6.1.89)

Orthologs
* dTDP-3-amino-3,6-dideoxy-alpha-D-glucopyranose transaminase (tylB, K19854)
* dTDP-3-amino-3,6-dideoxy-alpha-D-glucopyranose transaminase (qdtB, K24250)

Cross-references
* RHEA: 31670
